Purine and Pyrimidine Biosynthesis in an organism that the file does not name
Subsystem of OptFlux repository model iCce806, a genome-scale metabolic model of an organism that the file does not name. It holds 5 reactions and 5 genes.

1. cytidylate kinase CMP (r_CYTK1), EC 2.7.4.14
   ATP + CMP <=> ADP + CDP  (cytosol)
   Genes: cce_3686

2. cytidylate kinase dCMP (r_CYTK2), EC 2.7.4.14
   ATP + dCMP <=> ADP + dCDP  (cytosol)
   Genes: cce_3686

3. dihydoorotic acid dehydrogenase plastoquinone9 (r_DHORD_PQ9), EC 1.3.3.1
   S Dihydroorotate + Plastoquinone 9 => Orotate + Plastoquinol 9  (cytosol)
   Genes: (cce_3252) or (cce_1125)

4. guanine_phosphoribosyltransferase (r_GUAPRT)
   Guanine + 5 Phospho alpha D ribose 1 diphosphate => GMP + Diphosphate  (cytosol)
   Genes: cce_2298

5. UMP_kinase (r_UMPK)
   ATP + UMP <=> ADP + UDP  (cytosol)
   Genes: (cce_3591) or (cce_3686)

Genes: cce_3686, cce_3252, cce_1125, cce_2298, cce_3591